Organism: Pectobacterium carotovorum subsp. carotovorum (strain PC1)

Sub-pathway: glutathione from L-cysteine and L-glutamate
Step 1 of 2: Glutamate--cysteine ligase, gene gshA (PC1_3207), UniProt C6DCQ5, EC 6.3.2.2
  L-cysteine + L-glutamate + ATP = gamma-L-glutamyl-L-cysteine + ADP + phosphate + H(+) [RHEA:13285]
  Evidence for the pathway: by sequence model

Pathway: glutathione biosynthesis (sulfur metabolism) in Pectobacterium carotovorum subsp. carotovorum (strain PC1).
